Organism: Homo sapiens
Source: HGNC, mainclass

Members (2):
GTF2E1, GTF2E2

Category: General transcription factor IIE complex subunits